Indanone (cpd01064) in ModelSEED biochemistry

formula C9H8O, charge 0, mass 132.0; SMILES O=C1CCc2ccccc21; InChIKey QNXSIUBBGPHDDE-UHFFFAOYSA-N

Synonyms: 1-Indanone; 1-indanone; 1H-Inden-1-one, 2,3-dihydro-; 2,3-dihydro-1H-inden-1-one; Hydrindone; alpha-hydrindone; alpha-indanone; hydrindone

KEGG C01504; MetaCyc 1-INDANONE; ChEBI 17404

Formed in:
- NAD + Indan-1-ol <=> NADH + H+ + Indanone (rxn02558, EC 1.1.1.112)
- NADP + Indan-1-ol <=> NADPH + H+ + Indanone (rxn02559, EC 1.1.1.112)
- O2 + 2 H+ + 2 2-Formyl-1-indanone => 2 CO2 + 2 Indanone (rxn03829)
- Indan-1-ol + NAD-P-OR-NOP <=> H+ + Indanone + NADH-P-OR-NOP (rxn19931, EC 1.1.1.112)
- NAD + (S)-indan-1-ol <=> NADH + H+ + Indanone (rxn49052)
- NADP + (S)-indan-1-ol <=> NADPH + H+ + Indanone (rxn49053)
Consumed in:
- 2 NADH + O2 + 2 Indanone => 2 NAD + 2 H+ + 2 Dihydrocoumarin (rxn03730, EC 1.14.12.-)
- 2 NADH + O2 + 2 Indanone => 2 NAD + 2 H+ + 2 3-Hydroxy-1-indanone (rxn03731, EC 1.14.12.-)
- 2 NADPH + O2 + 2 Indanone => 2 NADP + 2 H+ + 2 Dihydrocoumarin (rxn03732, EC 1.14.12.-)
- 2 NADPH + O2 + 2 Indanone => 2 NADP + 2 H+ + 2 3-Hydroxy-1-indanone (rxn03733, EC 1.14.12.-)